3-Hydroxy-N6,N6,N6-trimethyl-L-lysine (cpd00923) in ModelSEED biochemistry

formula C9H21N2O3, charge 1, mass 205.0; SMILES C[N+](C)(C)CCCC(O)[C@H]([NH3+])C(=O)[O-]; InChIKey ZRJHLGYVUCPZNH-MQWKRIRWSA-O

Synonyms: (5-amino-5-carboxy-4-hydroxy-pentyl)-trimethyl-ammonium; 3-hydroxy-N6,N6,N6-trimethyl-L-lysin-N6-ium

KEGG C01259; MetaCyc 3-HYDROXY-N6N6N6-TRIMETHYL-L-LYSINE; BiGG 3htmelys

Formed in:
- Glycine + 4-Trimethylammoniobutanal <=> 3-Hydroxy-N6,N6,N6-trimethyl-L-lysine (rxn02351, EC 4.1.2.-)
- O2 + 2-Oxoglutarate + N6,N6,N6-Trimethyl-L-lysine => CO2 + Succinate + 3-Hydroxy-N6,N6,N6-trimethyl-L-lysine (rxn02469, EC 1.14.11.8)